Type: complex
Organism: Homo sapiens

Curated causal relations that act on it:
SLC30A10 (Calcium/manganese antiporter SLC30A10) is a component of [this complex].
  Evidence (PMID 29048339; Homo sapiens): ZNT transporters function as zinc/proton exchangers [19,20], and can form homodimers or heterodimers. This review outlines the functions of ZNT and ZIP transporters in the regulation and function of secretory pathways, in particular, the early secretory pathway, focusing on several recent aspects of the molecular processes underlying the ER stress response, as well as the activation of zinc-requiring ectoenzymes. Zinc transporters also play important roles in secretory granules/vesicles that contain high amounts of zinc, such as insulin granules, synaptic vesicles, and secretory vesicles involved in milk secretion

SLC30A4 (Probable proton-coupled zinc antiporter SLC30A4) is a component of [this complex].
  Evidence (PMID 29048339; Homo sapiens): ZNT transporters function as zinc/proton exchangers [19,20], and can form homodimers or heterodimers. This review outlines the functions of ZNT and ZIP transporters in the regulation and function of secretory pathways, in particular, the early secretory pathway, focusing on several recent aspects of the molecular processes underlying the ER stress response, as well as the activation of zinc-requiring ectoenzymes. Zinc transporters also play important roles in secretory granules/vesicles that contain high amounts of zinc, such as insulin granules, synaptic vesicles, and secretory vesicles involved in milk secretion

Regulated entity: ZNT4-ZNT10 proton-coupled zinc antiporter complex
Identifier: SIGNOR-C692
Members: SLC30A4, SLC30A10